MIBiG BGC0002529: aminochelin, azotochelin, protochelin

Organism: Azotobacter vinelandii CA (NCBI taxon 1283330)
Biosynthetic class: NRPS, Type I
Locus: CP005094.1, positions 910020-925603
Annotation: completeness unknown, quality questionable.

Compounds
- aminochelin: SMILES NCCCCNC(=O)C1=C(O)C(O)=CC=C1; database ids npatlas:NPA033100
- azotochelin: SMILES O=C(NCCCC[C@H](NC(=O)C1=C(O)C(O)=CC=C1)C(=O)O)C1=C(O)C(O)=CC=C1; database ids npatlas:NPA032747
- protochelin: SMILES O=C(NCCCCNC(=O)C(CCCCNC(=O)C1=C(O)C(O)=CC=C1)NC(=O)C1=C(O)C(O)=CC=C1)C1=C(O)C(O)=CC=C1; database ids npatlas:NPA032789

Genes, in cluster order
- AvCA_09640 (AGK15450.1): ABC transporter, transmembrane region, ATP binding component. predicted role: transport
- AvCA_09670 (AGK15449.1): thioredoxin-like fold protein
- AvCA_09680 (AGK15448.1): AMP-dependent synthetase and ligase family protein. predicted role: biosynthetic; domain order Condensation_Starter - AMP-binding - PCP
- AvCA_09690 (AGK15447.1): Non-ribosomal peptide synthetase, with condensation, AMP binding and thioesterase modules. predicted role: biosynthetic; domain order Condensation_LCL - AMP-binding - PP-binding
- AvCA_09700 (AGK15446.1): lantibiotic modifying enzyme. predicted role: biosynthetic, additional

References: PMID 26452553